MNXR187824: reaction in the MetaNetX namespace

Reaction: CO2 + a (7Z)-3-oxo-hexadec-7-enoyl-[acp] + ACP = a (5Z)-tetradec-5-enoyl-[acp] + Malonyl-acyl-carrierprotein-
Not balanced or not checked.

The same reaction in each source database:
- ModelSEED rxn48123: Malonyl-acyl-carrierprotein- + 5Z-tetradec-5-enoyl-ACPs = CO2 + 5 H+ + ACP + 7Z-3-oxo-hexadec-7-enoyl-ACPs
